Pathway figure: Simplified schematic showing the proposed mechanism of how SEs may suppress cellular immunity and antitumor responses
Paper: Staphylococcal enterotoxins stimulate lymphoma-associated immune dysregulation. Thorbjørn Krejsgaard, et al. Blood. 2014 Jul 31;124(5):761-770. PMC4118485, Figure 7
Candidate Homo sapiens genes, from OCR of the figure and alias matching: CD4, JAK3, STAT3

Caption: Simplified schematic showing the proposed mechanism of how SEs may suppress cellular immunity and antitumor responses. (A) In contrast to benign T cells, malignant T cells typically express a monoclonal TCR Vβ chain and often exhibit decreased expression or function of the TCR complex. SEs may therefore in many cases not stimulate malignant T cells directly but rather indirectly through activation of benign T cells. (B) Upon colonization with enterotoxin-producing SA bacteria, SEs bind MHC-II molecules expressed on malignant T cells, benign T cells, and antigen-presenting cells. SEs bound to MHC-II molecules subsequently crosslink TCRs on benign T cells, which elicits cell-cell contact–dependent interactions between the benign and malignant T cells and triggers secretion of IL-2 from the benign T cells. (C) These signals in turn induce high expression of IL-10 from the malignant T cells via a Jak3/Stat3-dependent pathway. IL-10 secreted from the malignant T cells can dampen cellular immunity by several means. For example, IL-10 impairs the maturation of dendritic cells, represses the expression of Th1 cytokines (interferon-γ, IL-12), inhibits T-cell activation, and promotes the function of regulatory T cells as well as the development of immunoregulatory M2 macrophages (MΦ), collectively contributing to suppression of cellular immunity and antitumor immune responses. The malignant T cells, however, display deficient expression of IL-10R and are therefore protected against the suppressive effects of IL-10. DC, dendritic cell; IFN-γ, interferon-γ.
